Pathway figure: Mapping on metabolic pathways of differentially changed proteins identified from soybean seedling irradiated without (control) or with millimeter waves (treated) under flooded or unflooded conditions
Paper: Proteomic Analysis of Irradiation with Millimeter Waves on Soybean Growth under Flooding Conditions. Zhuoheng Zhong, et al. Int J Mol Sci. 2020 Jan;21(2):486. PMC7013696, F3

Caption: Mapping on metabolic pathways of differentially changed proteins identified from soybean seedling irradiated without (control) or with millimeter waves (treated) under flooded or unflooded conditions. (A) Mapping from unirradiated soybean under unflooded conditions. (B) Mapping from irradiated soybean under unflooded conditions. (C) Mapping from unirradiated soybean under flooding. (D) Mapping from irradiated soybean under flooding. Changed proteins were submitted to the MapMan software and mapped to metabolic pathways. Each square indicates one mapped protein. Color indicates the fold change value of a differentially changed protein. Red and blue colors indicate an increase and decrease in fold change values, respectively. Abbreviations: CHO, carbohydrate metabolism; MitoETC, mitochondrial electron transport chain; misc, miscellaneous; OPP, oxidative pentose phosphate pathway; TCA, tricarboxylic acid cycle.
